Automatic matches of the figure's words to Homo sapiens gene names (unchecked): TGFB1, SMAD2, SMAD3, EPHA2

Caption: Retinoids and fibrosis. A fibrotic stimulus can upregulate transforming growth factor beta 1 (TGFβ1), which binds to its receptor and activates the phosphatidylinositol 3-kinase (PI3K) and serine/threonine-protein kinase (Akt) signaling pathways, as well as the Smad 2/3 signaling pathway, which can induce the production of fibrotic proteins. The all-trans-retinoic acid (atRA) can inhibit the TGFβ1 signaling pathway and downregulate the expression of EphA2, EphriA1, PI3K 110γ, proinflammatory cytokines, and nuclear factor kappa β (NF-κβ)
Paper: The Hypoxia–Retinoid Axis in Idiopathic Pulmonary Fibrosis: Multifaceted Etiology and Therapeutic Potential. Daniel Paz-Gomez, et al. Int J Mol Sci. 2025 Jun;26(11). PMC12154794, F3
Pathway figure: Retinoids and fibrosis
